EC 3.5.3.15: protein-arginine deiminase (BRENDA) (part 6 of 11)
Reaction: protein L-arginine + H2O = protein L-citrulline + NH3

KM (continued):
- 0.69 mM for Nalpha-benzoyl L-arginine ethyl ester (37°C, pH 7.6, mutant R639K); Homo sapiens [Slack 2011]
- 0.7 mM for N-alpha-benzoyl-L-arginine ethyl ester (mutant F541A, pH 7.5, 25°C); Homo sapiens [Lee 2017]
- 0.7 mM for N-alpha-benzoyl-L-arginine ethyl ester (mutant R374A, pH 7.5, 25°C); Homo sapiens [Lee 2017]
- 0.7 mM for N-alpha-benzoyl-L-arginine ethyl ester (mutant R639A, pH 7.5, 25°C); Homo sapiens [Lee 2017]
- 0.7 mM for N-alpha-benzoyl-L-arginine ethyl ester (mutant V283A, pH 7.5, 25°C); Homo sapiens [Lee 2017]
- 0.72 mM for Nalpha-benzoyl L-arginine ethyl ester (37°C, pH 7.6, mutant R419K); Homo sapiens [Slack 2011]
- 0.72 mM for Nalpha-benzoyl-L-arginine ethyl ester (mutant D547E, pH 7.4, 25°C); Homo sapiens [Liu 2011]
- 0.73 mM for benzoyl-Arg-ethyl ester (pH 7.6, 37°C, hPADI2 expressed in Escherichia coli); Homo sapiens [Nakayama-Hamada 2005]
- 0.77 mM for benzoyl-Arg-methyl ester (pH 7.6, 37°C, hPADI2 expressed by baculovirus); Homo sapiens [Nakayama-Hamada 2005]
- 0.78 mM for benzoyl-Arg ethyl ester (Km-value of the high activity binding site); Bos taurus [Lamensa 1993]
- 0.8 mM for Ac-Ser-Ala-Arg-Gly-Lys (isozyme PAD1, at 37°C, 10 mM CaCl2, 50 mM NaCl, 100 mM Tris-HCl, pH 7.6, 2 mM dithiothreitol); Homo sapiens [Knuckley 2010a]
- 0.8 mM for N-alpha-benzoyl-L-arginine ethyl ester (mutant F285A, pH 7.5, 25°C); Homo sapiens [Lee 2017]
- 0.8 mM for Nalpha-benzoyl L-arginine ethyl ester (37°C, pH 7.6, mutant A112G); Homo sapiens [Slack 2011]
- 0.86 mM for Ac-Ser-Gly-Arg-Gly-Lys-Gly-Gly-Lys-Gly-Leu-Gly-Lys-Gly (isozyme PAD4, at 37°C, 10 mM CaCl2, 50 mM NaCl, 100 mM Tris-HCl, pH 7.6, 2 mM dithiothreitol); Homo sapiens [Knuckley 2010a]
- 0.86 mM for Ac-Ser-Gly-Arg-Gly-Lys-Gly-Gly-Lys-Gly-Leu-Gly-Lys-Gly-Gly-Ala-Lys-Lys-His-Lys-Ala-Val (isozyme PAD3, at 37°C, 10 mM CaCl2, 50 mM NaCl, 100 mM Tris-HCl, pH 7.6, 2 mM dithiothreitol); Homo sapiens [Knuckley 2010a]
- 0.86 mM for Nalpha-benzoyl L-arginine ethyl ester (37°C, pH 7.6, mutant R123K); Homo sapiens [Slack 2011]
- 0.86 mM for Nalpha-benzoyl-L-arginine ethyl ester (mutant D547N, pH 7.4, 25°C); Homo sapiens [Liu 2011]
- 0.87 mM for Nalpha-benzoyl L-arginine ethyl ester (37°C, pH 7.6, mutant R419Q); Homo sapiens [Slack 2011]
- 0.874 mM for benzoyl-L-Arg ethyl ester; Porphyromonas gingivalis [McGraw 1999]
- 0.89 mM for Nalpha-benzoyl L-arginine ethyl ester (37°C, pH 7.6, mutant R609Q); Homo sapiens [Slack 2011]
- 0.9 mM for N-alpha-benzoyl-L-arginine ethyl ester (mutant V283T, pH 7.5, 25°C); Homo sapiens [Lee 2017]
- 0.9 mM for N-alpha-benzoyl-L-arginine ethyl ester (mutant V284D, pH 7.5, 25°C); Homo sapiens [Lee 2017]
- 0.91 mM for acetyl-L-Arg (pH 7.6, 55°C, peptidylarginine deiminase 1); Homo sapiens [Mechin 2005]
- 0.91 mM for benzoyl-Arg-ethyl ester (pH 7.6, 37°C, hPADI4 expressed in Escherichia coli); Homo sapiens [Nakayama-Hamada 2005]
- 0.95 mM for Ac-Ala-Gly-Arg-Gly-Lys (isozyme PAD3, at 37°C, 10 mM CaCl2, 50 mM NaCl, 100 mM Tris-HCl, pH 7.6, 2 mM dithiothreitol); Homo sapiens [Knuckley 2010a]
- 1 mM for N-alpha-benzoyl-L-arginine ethyl ester (mutant V469L, pH 7.5, 25°C); Homo sapiens [Lee 2017]
- 1.01 mM for benzoyl-Arg-NH2 (pH 7.6, 37°C, hPADI2 expressed in Escherichia coli); Homo sapiens [Nakayama-Hamada 2005]
- 1.06 mM for Nalpha-benzoyl-L-arginine ethyl ester (mutant R8E, pH 7.4, 25°C); Homo sapiens [Liu 2011]
- 1.07 mM for Ac-Ser-Gly-Arg-Gly-acetyl-Lys-Gly-Gly-acetyl-Lys-Gly-Leu-Gly-acetyl-Lys-Gly-Gly-Ala-acetyl-Lys (isozyme PAD4, at 37°C, 10 mM CaCl2, 50 mM NaCl, 100 mM Tris-HCl, pH 7.6, 2 mM dithiothreitol); Homo sapiens [Knuckley 2010a]
- 1.19 mM for acetyl-L-Arg methyl ester (pH 7.6, 55°C, peptidylarginine deiminase 1); Homo sapiens [Mechin 2005]
- 1.2 mM for Nalpha-benzoyl L-arginine ethyl ester (37°C, pH 7.6, mutant R374Q); Homo sapiens [Slack 2011]
- 1.2 mM for Nalpha-benzoyl L-arginine ethyl ester (37°C, pH 7.6, mutant R639Q); Homo sapiens [Slack 2011]
- 1.23 mM for benzoyl-Arg-NH2 (pH 7.6, 37°C, hPADI2 expressed by baculovirus); Homo sapiens [Nakayama-Hamada 2005]
- 1.35 mM for Nalpha-benzoyl L-arginine ethyl ester (37°C, pH 7.6, mutant A82V); Homo sapiens [Slack 2011]
- 1.35 mM for Nalpha-benzoyl-L-arginine ethyl ester (pH 7.5, 68°C); Bos taurus [Mohlake 2010]
- 1.36 mM for benzoyl-L-arginine ethyl ester (37°C); Homo sapiens [Kearney 2005]
- 1.36 mM for N-alpha-benzoyl-L-arginine ethyl ester (isozyme PAD4, at 37°C, 10 mM CaCl2, 50 mM NaCl, 100 mM Tris-HCl, pH 7.6, 2 mM dithiothreitol); Homo sapiens [Knuckley 2010a]
- 1.36 mM for Nalpha-benzoyl-L-arginine ethyl ester (at pH 7.5 and 37°C); Homo sapiens [Bozdag 2013]
- 1.36 mM for Nalpha-benzoyl-L-arginine ethyl ester (mutant R8L, pH 7.4, 25°C); Homo sapiens [Liu 2011]
- 1.37 mM for benzoyl-L-Arg-NH2 (native enzyme); Mus musculus [Ohsugi 1995]
- 1.39 mM for benzoyl-L-Arg-NH2 (recombinant enzyme); Mus musculus [Ohsugi 1995]
- 1.4 mM for N-alpha-benzoyl-L-arginine ethyl ester (mutant W548F, pH 7.5, 25°C); Homo sapiens [Lee 2017]
- 1.4 mM for Nalpha-benzoyl L-arginine ethyl ester (37°C, pH 7.6, mutant R123Q); Homo sapiens [Slack 2011]
- 1.49 mM for benzoyl-L-Arg (pH 7.6, 55°C, peptidylarginine deiminase 2); Homo sapiens [Mechin 2005]
- 1.5 mM for N-alpha-benzoyl-L-arginine ethyl ester (mutant V284A, pH 7.5, 25°C); Homo sapiens [Lee 2017]
- 1.5 mM for Nalpha-benzoyl L-arginine ethyl ester (37°C, pH 7.6, mutant R205K); Homo sapiens [Slack 2011]
- 1.5 mM for Nalpha-benzoyl L-arginine ethyl ester (37°C, pH 7.6, mutant R609K); Homo sapiens [Slack 2011]
- 1.6 mM for Nalpha-benzoyl L-arginine ethyl ester (37°C, pH 7.6, mutant R156Q); Homo sapiens [Slack 2011]
- 1.6 mM for Nalpha-benzoyl-L-arginine (at pH 7.6 and 37°C); Homo sapiens [Dreyton 2014]
- 1.63 mM for tosyl-Arg-ethyl ester (pH 7.6, 37°C, hPADI2 expressed by baculovirus); Homo sapiens [Nakayama-Hamada 2005]
- 1.66 mM for benzoyl-L-arginine methyl ester (37°C); Homo sapiens [Kearney 2005]
- 1.66 mM for N-alpha-benzoyl-L-arginine methyl ester (isozyme PAD4, at 37°C, 10 mM CaCl2, 50 mM NaCl, 100 mM Tris-HCl, pH 7.6, 2 mM dithiothreitol); Homo sapiens [Knuckley 2010a]
- 1.66 mM for Nalpha-benzoyl-L-arginine methyl ester (at pH 7.5 and 37°C); Homo sapiens [Bozdag 2013]
- 1.7 mM for Ac-Ser-Gly-Arg-Gly-Lys-Gly-Gly-Lys-Gly-Leu-Gly-Lys-Gly-Gly-Ala-Lys-Ala-His-Arg-Ala-Val (isozyme PAD4, at 37°C, 10 mM CaCl2, 50 mM NaCl, 100 mM Tris-HCl, pH 7.6, 2 mM dithiothreitol); Homo sapiens [Knuckley 2010a]
- 1.7 mM for N-alpha-benzoyl-L-arginine ethyl ester (mutant R441A, pH 7.5, 25°C); Homo sapiens [Lee 2017]
- 1.7 mM for Nalpha-benzoyl L-arginine ethyl ester (37°C, pH 7.6, mutant R374K); Homo sapiens [Slack 2011]
- 1.75 mM for Ac-Ser-Gly-Ala-Gly-Lys-Gly-Gly-Lys-Gly-Leu-Gly-Lys-Gly-Gly-Ala-Ala-Arg-His-Arg-Lys-Val (isozyme PAD4, at 37°C, 10 mM CaCl2, 50 mM NaCl, 100 mM Tris-HCl, pH 7.6, 2 mM dithiothreitol); Homo sapiens [Knuckley 2010a]
- 1.9 mM for N-alpha-benzoyl-L-arginine ethyl ester (mutant L279D, pH 7.5, 25°C); Homo sapiens [Lee 2017]
- 1.95 mM for Ac-Ser-Gly-Arg-Gly-Lys-Gly-Gly-Lys-Gly-Leu-Gly-Lys-Gly-Gly-Ala-Lys-Arg-His (isozyme PAD3, at 37°C, 10 mM CaCl2, 50 mM NaCl, 100 mM Tris-HCl, pH 7.6, 2 mM dithiothreitol); Homo sapiens [Knuckley 2010a]
- 1.97 mM for benzoyl-Arg-methyl ester (pH 7.6, 37°C, hPADI2 expressed in Escherichia coli); Homo sapiens [Nakayama-Hamada 2005]
- 10.67 mM for acetyl-L-Arg (recombinant enzyme); Mus musculus [Ohsugi 1995]
- 10.8 mM for N-alpha-benzoyl-L-arginine methyl ester (isozyme PAD3, at 37°C, 10 mM CaCl2, 50 mM NaCl, 100 mM Tris-HCl, pH 7.6, 2 mM dithiothreitol); Homo sapiens [Knuckley 2010a]
- 11.2 mM for benzoylarginine ethyl ester (Km-value of the low activity binding site); Bos taurus [Lamensa 1993]
- 11.3 mM for acetyl-L-Arg (native enzyme); Mus musculus [Ohsugi 1995]
- 13 mM for N-alpha-benzoyl-L-arginine ethyl ester (mutant E412A, pH 7.6, 37°C); Homo sapiens [Slade 2015]
- 13 mM for N-alpha-benzoyl-L-arginine ethyl ester (pH 7.6, 37°C, mutant enzyme E412A); Homo sapiens [Slade 2015]
- 13.9 mM for N-alpha-benzoyl-L-arginine amide (isozyme PAD3, at 37°C, 10 mM CaCl2, 50 mM NaCl, 100 mM Tris-HCl, pH 7.6, 2 mM dithiothreitol); Homo sapiens [Knuckley 2010a]
- 17.5 mM for N-alpha-benzoyl-L-arginine amide (mutant PAD3 enzyme G374R, at 37°C, 10 mM CaCl2, 50 mM NaCl, 100 mM Tris-HCl, pH 7.6, 2 mM dithiothreitol); Homo sapiens [Knuckley 2010a]
- 2.16 mM for Ac-Ser-Gly-Arg-Gly-Lys-Gly-Gly-Lys-Gly-Leu-Gly-Lys-Gly-Gly-Ala-Lys-Arg-His-Ala-Ala-Val (isozyme PAD4, at 37°C, 10 mM CaCl2, 50 mM NaCl, 100 mM Tris-HCl, pH 7.6, 2 mM dithiothreitol); Homo sapiens [Knuckley 2010a]
- 2.28 mM for benzoyl-L-Arg (native enzyme); Mus musculus [Ohsugi 1995]
- 2.3 mM for N-alpha-benzoyl-L-arginine ethyl ester (mutant R372Q, pH 7.5, 25°C); Homo sapiens [Lee 2017]
- 2.33 mM for Nalpha-benzoyl-L-arginine ethyl ester (mutant Y435A, pH 7.4, 25°C); Homo sapiens [Liu 2011]
- 2.4 mM for N-alpha-benzoyl-L-arginine ethyl ester (mutant D177A, pH 7.6, 37°C); Homo sapiens [Slade 2015]
- 2.4 mM for N-alpha-benzoyl-L-arginine ethyl ester (pH 7.6, 37°C, mutant enzyme D177A); Homo sapiens [Slade 2015]
- 2.58 mM for benzoyl-L-Arg (recombinant enzyme); Mus musculus [Ohsugi 1995]
- 2.73 mM for Nalpha-benzoyl-L-arginine ethyl ester (mutant Y435N, pH 7.4, 25°C); Homo sapiens [Liu 2011]
- 2.77 mM for Nalpha-benzoyl-L-arginine ethyl ester (mutant R8E/D547E, pH 7.4, 25°C); Homo sapiens [Liu 2011]
- 2.96 mM for acetyl-L-Arg methyl ester (native enzyme); Mus musculus [Ohsugi 1995]
- 23.49 mM for L-Arg methyl ester (recombinant enzyme); Mus musculus [Ohsugi 1995]
- 26.45 mM for L-Arg methyl ester (native enzyme); Mus musculus [Ohsugi 1995]
- 3.2 mM for N-alpha-benzoyl-L-arginine ethyl ester (mutant Y435A, pH 7.5, 25°C); Homo sapiens [Lee 2017]
- 3.24 mM for acetyl-L-Arg methyl ester (recombinant enzyme); Mus musculus [Ohsugi 1995]
- 3.27 mM for Ac-Ser-Gly-Arg-Gly-Lys-Gly-Gly-Lys-Gly-Leu-Gly-Lys-Gly-Gly-Ala-Lys-Lys-His-Lys-Ala-Val (isozyme PAD4, at 37°C, 10 mM CaCl2, 50 mM NaCl, 100 mM Tris-HCl, pH 7.6, 2 mM dithiothreitol); Homo sapiens [Knuckley 2010a]
- 3.4 mM for N-alpha-benzoyl-L-arginine ethyl ester (mutant E352A, pH 7.6, 37°C); Homo sapiens [Slade 2015]
- 3.4 mM for N-alpha-benzoyl-L-arginine ethyl ester (pH 7.6, 37°C, mutant enzyme E352A); Homo sapiens [Slade 2015]
- 3.7 mM for N-alpha-benzoyl-L-arginine ethyl ester (mutant R372A, pH 7.5, 25°C); Homo sapiens [Lee 2017]
- 3.73 mM for acetyl-L-Arg methyl ester (pH 7.6, 55°C, peptidylarginine deiminase 2); Homo sapiens [Mechin 2005]
- 30 mM for N-alpha-benzoyl-L-arginine ethyl ester (mutant R373A, pH 7.6, 37°C); Homo sapiens [Slade 2015]
- 30 mM for N-alpha-benzoyl-L-arginine ethyl ester (pH 7.6, 37°C, mutant enzyme W373A); Homo sapiens [Slade 2015]
- 33.4 mM for L-Arg (native enzyme); Mus musculus [Ohsugi 1995]
- 33.6 mM for benzoyl-L-Arg (pH 7.6, 55°C, peptidylarginine deiminase 3); Homo sapiens [Mechin 2005]
- 36.3 mM for L-Arg (recombinant enzyme); Mus musculus [Ohsugi 1995]
- 4.4 mM for N-alpha-benzoyl-L-arginine ethyl ester (mutant R347A, pH 7.6, 37°C); Homo sapiens [Slade 2015]
- 4.4 mM for N-alpha-benzoyl-L-arginine ethyl ester (pH 7.6, 37°C, mutant enzyme R347); Homo sapiens [Slade 2015]
- 5 mM for N-alpha-benzoyl-L-arginine ethyl ester (mutant D370A, pH 7.6, 37°C); Homo sapiens [Slade 2015]
- 5 mM for N-alpha-benzoyl-L-arginine ethyl ester (pH 7.6, 37°C, mutant enzyme D370A); Homo sapiens [Slade 2015]
- 5.3 mM for N-alpha-benzoyl-L-arginine ethyl ester (mutant V469A, pH 7.5, 25°C); Homo sapiens [Lee 2017]
- 5.61 mM for tosyl-Arg-ethyl ester (pH 7.6, 37°C, hPADI2 expressed in Escherichia coli); Homo sapiens [Nakayama-Hamada 2005]
- 6.3 mM for N-alpha-benzoyl-L-arginine ethyl ester (mutant Q350A, pH 7.6, 37°C); Homo sapiens [Slade 2015]
- 6.3 mM for N-alpha-benzoyl-L-arginine ethyl ester (pH 7.6, 37°C, mutant enzyme Q350A); Homo sapiens [Slade 2015]
- 66.3 mM for acetyl-L-Arg methyl ester (pH 7.6, 55°C, peptidylarginine deiminase 3); Homo sapiens [Mechin 2005]
- 7.5 mM for benzoyl-L-Arg ethyl ester (pH 7.6, 55°C, peptidylarginine deiminase 3); Homo sapiens [Mechin 2005]
- 8 mM for N-alpha-benzoyl-L-arginine ethyl ester (mutant D374A, pH 7.6, 37°C); Homo sapiens [Slade 2015]
- 8 mM for N-alpha-benzoyl-L-arginine ethyl ester (pH 7.6, 37°C, mutant enzyme D374A); Homo sapiens [Slade 2015]

kcat:
- 0.03 s-1 for N-alpha-benzoyl-L-arginine ethyl ester (mutant Q350A, pH 7.6, 37°C); Homo sapiens [Slade 2015]
- 0.03 s-1 for N-alpha-benzoyl-L-arginine ethyl ester (pH 7.6, 37°C, mutant enzyme Q350A); Homo sapiens [Slade 2015]
- 0.04 s-1 for N-alpha-benzoyl-L-arginine ethyl ester (mutant V469T, pH 7.5, 25°C); Homo sapiens [Lee 2017]
- 0.057-0.65 s-1 for acetyl-L-Arg methyl ester (pH 7.6, 55°C, peptidylarginine deiminase 1); Homo sapiens [Mechin 2005]
- 0.057-0.65 s-1 for benzoyl-L-Arg ethyl ester (pH 7.6, 55°C, peptidylarginine deiminase 1); Homo sapiens [Mechin 2005]
- 0.07 s-1 for N-alpha-benzoyl-L-arginine ethyl ester (mutant R372A, pH 7.5, 25°C); Homo sapiens [Lee 2017]
- 0.08 s-1 for Ac-Ser-Gly-Arg-Gly-Lys-Gly-Gly-Lys-Gly-Leu-Gly-Lys-Gly-Gly-Ala-Lys (isozyme PAD3, at 37°C, 10 mM CaCl2, 50 mM NaCl, 100 mM Tris-HCl, pH 7.6, 2 mM dithiothreitol); Homo sapiens [Knuckley 2010a]
- 0.1 s-1 for N-alpha-benzoyl-L-arginine ethyl ester (mutant E412A, pH 7.6, 37°C); Homo sapiens [Slade 2015]
- 0.1 s-1 for N-alpha-benzoyl-L-arginine ethyl ester (mutant V469L, pH 7.5, 25°C); Homo sapiens [Lee 2017]
- 0.1 s-1 for N-alpha-benzoyl-L-arginine ethyl ester (pH 7.6, 37°C, mutant enzyme E412A); Homo sapiens [Slade 2015]
- 0.12 s-1 for N-alpha-benzoyl-L-arginine ethyl ester (mutant R372Q, pH 7.5, 25°C); Homo sapiens [Lee 2017]
- 0.17 s-1 for L-Arg methyl ester (recombinant enzyme); Mus musculus [Ohsugi 1995]
- 0.2 s-1 for N-alpha-benzoyl-L-arginine ethyl ester (mutant R373A, pH 7.6, 37°C); Homo sapiens [Slade 2015]
- 0.2 s-1 for N-alpha-benzoyl-L-arginine ethyl ester (pH 7.6, 37°C, mutant enzyme W373A); Homo sapiens [Slade 2015]
- 0.21 s-1 for Ac-Ala-Gly-Arg-Gly-Lys (isozyme PAD3, at 37°C, 10 mM CaCl2, 50 mM NaCl, 100 mM Tris-HCl, pH 7.6, 2 mM dithiothreitol); Homo sapiens [Knuckley 2010a]
- 0.22 s-1 for L-Arg (recombinant enzyme); Mus musculus [Ohsugi 1995]
- 0.25 s-1 for N-alpha-benzoyl-L-arginine ethyl ester (mutant E352A, pH 7.6, 37°C); Homo sapiens [Slade 2015]
- 0.25 s-1 for N-alpha-benzoyl-L-arginine ethyl ester (pH 7.6, 37°C, mutant enzyme E352A); Homo sapiens [Slade 2015]
- 0.27 s-1 for N-alpha-benzoyl-L-arginine ethyl ester (isozyme PAD1, at 37°C, 10 mM CaCl2, 50 mM NaCl, 100 mM Tris-HCl, pH 7.6, 2 mM dithiothreitol); Homo sapiens [Knuckley 2010a]
- 0.31 s-1 for Ac-Ser-Gly-Arg-Gly-Lys-Gly-Gly-Lys-Gly-Leu-Gly-Lys-Gly-Gly-Ala-Lys-Arg-His-Arg-Lys-Val (isozyme PAD3, at 37°C, 10 mM CaCl2, 50 mM NaCl, 100 mM Tris-HCl, pH 7.6, 2 mM dithiothreitol); Homo sapiens [Knuckley 2010a]
- 0.31 s-1 for L-Arg methyl ester (native enzyme); Mus musculus [Ohsugi 1995]
- 0.32 s-1 for acetyl-L-Arg (recombinant enzyme); Mus musculus [Ohsugi 1995]
- 0.32 s-1 for Nalpha-benzoyl-L-arginine amide (at pH 7.6 and 37°C); Homo sapiens [Dreyton 2014]
- 0.34 s-1 for Ac-Ser-Gly-Arg-Gly-Lys-Gly-Gly-Lys-Gly-Leu-Gly-Lys-Gly-Gly-Ala-Lys-Lys-His-Lys-Ala-Val (isozyme PAD3, at 37°C, 10 mM CaCl2, 50 mM NaCl, 100 mM Tris-HCl, pH 7.6, 2 mM dithiothreitol); Homo sapiens [Knuckley 2010a]
- 0.35 s-1 for N-alpha-benzoyl-L-arginine ethyl ester (mutant D166A, pH 7.6, 37°C); Homo sapiens [Slade 2015]
- 0.35 s-1 for N-alpha-benzoyl-L-arginine ethyl ester (pH 7.6, 37°C, mutant enzyme D166A); Homo sapiens [Slade 2015]
- 0.37 s-1 for acetyl-L-Arg (native enzyme); Mus musculus [Ohsugi 1995]
- 0.43 s-1 for Nalpha-benzoyl-L-arginine methyl ester (at pH 7.6 and 37°C); Homo sapiens [Dreyton 2014]
- 0.45 s-1 for 2-acetyl-Gly-Arg-Gly-Lys-Gly-Gly-Lys-Gly-Leu-Gly-Lys-Gly-Gly-Ala-Lys (isozyme PAD1, at 37°C, 10 mM CaCl2, 50 mM NaCl, 100 mM Tris-HCl, pH 7.6, 2 mM dithiothreitol); Homo sapiens [Knuckley 2010a]
- 0.48 s-1 for 3-acetyl-Arg-Gly-Lys-Gly-Gly-Lys-Gly-Leu-Gly-Lys-Gly-Gly-Ala-Lys (isozyme PAD1, at 37°C, 10 mM CaCl2, 50 mM NaCl, 100 mM Tris-HCl, pH 7.6, 2 mM dithiothreitol); Homo sapiens [Knuckley 2010a]
- 0.49 s-1 for [histone H4]-L-Arg (37°C, pH 7.6, mutant R374K); Homo sapiens [Slack 2011]
- 0.51 s-1 for N-alpha-benzoyl-L-arginine ethyl ester (mutant D389A, pH 7.6, 37°C); Homo sapiens [Slade 2015]
- 0.51 s-1 for N-alpha-benzoyl-L-arginine ethyl ester (pH 7.6, 37°C, mutant enzyme D389A); Homo sapiens [Slade 2015]
- 0.52 s-1 for benzoyl-L-Arg (pH 7.6, 55°C, peptidylarginine deiminase 1); Homo sapiens [Mechin 2005]
- 0.52 s-1 for L-Arg (native enzyme); Mus musculus [Ohsugi 1995]
- 0.55 s-1 for benzoyl-L-Arg ethyl ester (pH 7.6, 55°C, peptidylarginine deiminase 2); Homo sapiens [Mechin 2005]
- 0.55 s-1 for Nalpha-benzoyl L-arginine ethyl ester (37°C, pH 7.6, mutant R419Q); Homo sapiens [Slack 2011]
- 0.56 s-1 for Ac-Ser-Gly-Arg-Gly-Lys-Gly-Gly-Lys-Gly-Leu-Gly-Lys-Gly-Gly-Ala-Lys-Lys-His-Lys-Ala-Val (isozyme PAD1, at 37°C, 10 mM CaCl2, 50 mM NaCl, 100 mM Tris-HCl, pH 7.6, 2 mM dithiothreitol); Homo sapiens [Knuckley 2010a]
- 0.57 s-1 for Ac-Ser-Gly-Arg-Gly-acetyl-Lys-Gly-Gly-acetyl-Lys-Gly-Leu-Gly-acetyl-Lys-Gly-Gly-Ala-acetyl-Lys (isozyme PAD1, at 37°C, 10 mM CaCl2, 50 mM NaCl, 100 mM Tris-HCl, pH 7.6, 2 mM dithiothreitol); Homo sapiens [Knuckley 2010a]
- 0.59 s-1 for Ac-Ala-Gly-Arg-Gly-Lys (isozyme PAD1, at 37°C, 10 mM CaCl2, 50 mM NaCl, 100 mM Tris-HCl, pH 7.6, 2 mM dithiothreitol); Homo sapiens [Knuckley 2010a]
- 0.6 s-1 for Ac-Ser-Gly-Arg-Gly-Lys-Gly-Gly-Lys-Gly-Leu-Gly-Lys-Gly-Gly-Ala-Lys (isozyme PAD1, at 37°C, 10 mM CaCl2, 50 mM NaCl, 100 mM Tris-HCl, pH 7.6, 2 mM dithiothreitol); Homo sapiens [Knuckley 2010a]
- 0.6 s-1 for N-alpha-benzoyl-L-arginine ethyl ester (mutant D370A, pH 7.6, 37°C); Homo sapiens [Slade 2015]
- 0.6 s-1 for N-alpha-benzoyl-L-arginine ethyl ester (mutant W548K, pH 7.5, 25°C); Homo sapiens [Lee 2017]
- 0.6 s-1 for N-alpha-benzoyl-L-arginine ethyl ester (pH 7.6, 37°C, mutant enzyme D370A); Homo sapiens [Slade 2015]
- 0.62 s-1 for Ac-Ser-Ala-Arg-Gly-Lys (isozyme PAD3, at 37°C, 10 mM CaCl2, 50 mM NaCl, 100 mM Tris-HCl, pH 7.6, 2 mM dithiothreitol); Homo sapiens [Knuckley 2010a]
- 0.63 s-1 for Nalpha-benzoyl-L-arginine (at pH 7.6 and 37°C); Homo sapiens [Dreyton 2014]
- 0.64 s-1 for Ac-Ser-Gly-Arg-Gly-Lys-Gly-Gly-Lys-Gly-Leu-Gly-Lys-Gly-Gly-Ala-Lys-Arg-His (isozyme PAD1, at 37°C, 10 mM CaCl2, 50 mM NaCl, 100 mM Tris-HCl, pH 7.6, 2 mM dithiothreitol); Homo sapiens [Knuckley 2010a]
- 0.7 s-1 for TKQTARKSTGGK (in 60 mM MOPS buffer, pH 7.5 and 10 mM CaCl2, at 37°C); Homo sapiens [Stensland 2009]
- 0.75 s-1 for Ac-Ser-Gly-Arg-Gly-Lys-Gly-Gly-Lys-Gly-Leu-Gly-Lys-Gly-Gly-Ala (isozyme PAD1, at 37°C, 10 mM CaCl2, 50 mM NaCl, 100 mM Tris-HCl, pH 7.6, 2 mM dithiothreitol); Homo sapiens [Knuckley 2010a]
- 0.76 s-1 for Nalpha-benzoyl L-arginine ethyl ester (37°C, pH 7.6, mutant R156K); Homo sapiens [Slack 2011]
- 0.77 s-1 for [histone H4]-L-Arg (37°C, pH 7.6, mutant R374Q); Homo sapiens [Slack 2011]
- 0.77 s-1 for Ac-Ser-Gly-Arg-Gly-Lys-Gly-Gly-Lys-Gly-Leu-Gly-Lys-Gly-Gly-Ala-Ala-Arg-His-Arg-Ala-Val (isozyme PAD1, at 37°C, 10 mM CaCl2, 50 mM NaCl, 100 mM Tris-HCl, pH 7.6, 2 mM dithiothreitol); Homo sapiens [Knuckley 2010a]
- 0.78 s-1 for [histone H4]-L-Arg (37°C, pH 7.6, mutant R639Q); Homo sapiens [Slack 2011]
- 0.79 s-1 for [histone H4]-L-Arg (37°C, pH 7.6, mutant R156Q); Homo sapiens [Slack 2011]
- 0.79 s-1 for benzoyl-L-Arg (pH 7.6, 55°C, peptidylarginine deiminase 3); Homo sapiens [Mechin 2005]
- 0.8 s-1 for N-alpha-benzoyl-L-arginine ethyl ester (mutant D123N, pH 7.6, 37°C); Homo sapiens [Slade 2015]
- 0.8 s-1 for N-alpha-benzoyl-L-arginine ethyl ester (mutant D125A, pH 7.6, 37°C); Homo sapiens [Slade 2015]
- 0.8 s-1 for N-alpha-benzoyl-L-arginine ethyl ester (mutant V469A, pH 7.5, 25°C); Homo sapiens [Lee 2017]
- 0.8 s-1 for N-alpha-benzoyl-L-arginine ethyl ester (pH 7.6, 37°C, mutant enzyme D123N); Homo sapiens [Slade 2015]
- 0.8 s-1 for N-alpha-benzoyl-L-arginine ethyl ester (pH 7.6, 37°C, mutant enzyme D125A); Homo sapiens [Slade 2015]
- 0.81 s-1 for Ac-Ser-Gly-Arg-Gly-Lys-Gly-Gly-Lys-Gly-Leu-Gly-Lys-Gly-Gly-Ala-Lys-Arg-His-Arg-Lys-Val (isozyme PAD1, at 37°C, 10 mM CaCl2, 50 mM NaCl, 100 mM Tris-HCl, pH 7.6, 2 mM dithiothreitol); Homo sapiens [Knuckley 2010a]
- 0.87 s-1 for Ac-Ser-Gly-Arg-Gly-Lys-Gly-Gly-Lys-Gly-Leu-Gly-Lys-Gly-Gly-Ala-Ala-Arg-His-Arg-Lys-Val (isozyme PAD1, at 37°C, 10 mM CaCl2, 50 mM NaCl, 100 mM Tris-HCl, pH 7.6, 2 mM dithiothreitol); Homo sapiens [Knuckley 2010a]
- 0.9 s-1 for [histone H4]-L-Arg (37°C, pH 7.6, mutant R123Q); Homo sapiens [Slack 2011]
- 0.93 s-1 for Ac-Ser-Gly-Arg-Gly-Ala (isozyme PAD1, at 37°C, 10 mM CaCl2, 50 mM NaCl, 100 mM Tris-HCl, pH 7.6, 2 mM dithiothreitol); Homo sapiens [Knuckley 2010a]
- 0.98 s-1 for Ac-Ser-Gly-Arg-Ala-Lys (isozyme PAD1, at 37°C, 10 mM CaCl2, 50 mM NaCl, 100 mM Tris-HCl, pH 7.6, 2 mM dithiothreitol); Homo sapiens [Knuckley 2010a]
- 1 s-1 for [histone H4]-L-Arg (37°C, pH 7.6, mutant A112G); Homo sapiens [Slack 2011]
- 1.08 s-1 for Ac-Ser-Gly-Arg-Gly-acetyl-Lys-Gly-Gly-acetyl-Lys-Gly-Leu-Gly-acetyl-Lys-Gly-Gly-Ala-acetyl-Lys (isozyme PAD3, at 37°C, 10 mM CaCl2, 50 mM NaCl, 100 mM Tris-HCl, pH 7.6, 2 mM dithiothreitol); Homo sapiens [Knuckley 2010a]
- 1.1 s-1 for [histone H4]-L-Arg (37°C, pH 7.6, mutant S55G); Homo sapiens [Slack 2011]
- 1.1 s-1 for Nalpha-benzoyl L-arginine ethyl ester (37°C, pH 7.6, mutant R484K); Homo sapiens [Slack 2011]
- 1.11 s-1 for benzoyl-L-Arg (native enzyme); Mus musculus [Ohsugi 1995]
- 1.13 s-1 for Ac-Ser-Ala-Arg-Gly-Lys (isozyme PAD1, at 37°C, 10 mM CaCl2, 50 mM NaCl, 100 mM Tris-HCl, pH 7.6, 2 mM dithiothreitol); Homo sapiens [Knuckley 2010a]
- 1.2 s-1 for [histone H4]-L-Arg (37°C, pH 7.6, mutant R419Q); Homo sapiens [Slack 2011]
- 1.2 s-1 for Nalpha-benzoyl L-arginine ethyl ester (37°C, pH 7.6, mutant R205Q); Homo sapiens [Slack 2011]
- 1.2 s-1 for Nalpha-benzoyl L-arginine ethyl ester (37°C, pH 7.6, mutant R484Q); Homo sapiens [Slack 2011]
- 1.26 s-1 for N-alpha-benzoyl-L-arginine methyl ester (isozyme PAD3, at 37°C, 10 mM CaCl2, 50 mM NaCl, 100 mM Tris-HCl, pH 7.6, 2 mM dithiothreitol); Homo sapiens [Knuckley 2010a]
- 1.3 s-1 for [histone H4]-L-Arg (37°C, pH 7.6, mutant R419K); Homo sapiens [Slack 2011]
- 1.3 s-1 for [histone H4]-L-Arg (37°C, pH 7.6, mutant R639K); Homo sapiens [Slack 2011]
- 1.3 s-1 for TSTGGRQGSHH (in 60 mM MOPS buffer, pH 7.5 and 10 mM CaCl2, at 37°C); Homo sapiens [Stensland 2009]
- 1.4 s-1 for [histone H4]-L-Arg (37°C, pH 7.6, mutant A82V); Homo sapiens [Slack 2011]
- 1.4 s-1 for [histone H4]-L-Arg (37°C, pH 7.6, mutant R156K); Homo sapiens [Slack 2011]
- 1.41 s-1 for benzoyl-L-Arg (recombinant enzyme); Mus musculus [Ohsugi 1995]
- 1.46 s-1 for Ac-Ser-Gly-Ala-Gly-Lys-Gly-Gly-Lys-Gly-Leu-Gly-Lys-Gly-Gly-Ala-Ala-Arg-His-Arg-Lys-Val (isozyme PAD1, at 37°C, 10 mM CaCl2, 50 mM NaCl, 100 mM Tris-HCl, pH 7.6, 2 mM dithiothreitol); Homo sapiens [Knuckley 2010a]
- 1.5 s-1 for [histone H4]-L-Arg (37°C, pH 7.6, mutant R609Q); Homo sapiens [Slack 2011]
- 1.5 s-1 for Nalpha-benzoyl L-arginine ethyl ester (37°C, pH 7.6, mutant A112G); Homo sapiens [Slack 2011]
- 1.53 s-1 for N-alpha-benzoyl-L-arginine ethyl ester (mutant R347A, pH 7.6, 37°C); Homo sapiens [Slade 2015]
- 1.53 s-1 for N-alpha-benzoyl-L-arginine ethyl ester (pH 7.6, 37°C, mutant enzyme R347); Homo sapiens [Slade 2015]
- 1.55 s-1 for N-alpha-benzoyl-L-arginine ethyl ester (mutant D374A, pH 7.6, 37°C); Homo sapiens [Slade 2015]
- 1.55 s-1 for N-alpha-benzoyl-L-arginine ethyl ester (pH 7.6, 37°C, mutant enzyme D374A); Homo sapiens [Slade 2015]
- 1.6 s-1 for [histone H4]-L-Arg (37°C, pH 7.6, mutant R484K); Homo sapiens [Slack 2011]
- 1.6 s-1 for [histone H4]-L-Arg (37°C, pH 7.6, mutant R484Q); Homo sapiens [Slack 2011]
- 1.6 s-1 for Nalpha-benzoyl L-arginine ethyl ester (37°C, pH 7.6, mutant R639Q); Homo sapiens [Slack 2011]
- 1.7 s-1 for [histone H4]-L-Arg (37°C, pH 7.6, mutant R123K); Homo sapiens [Slack 2011]
- 1.73 s-1 for benzoyl-L-Arg ethyl ester (pH 7.6, 55°C, peptidylarginine deiminase 3); Homo sapiens [Mechin 2005]
- 1.8 s-1 for N-alpha-benzoyl-L-arginine ethyl ester (mutant D169A, pH 7.6, 37°C); Homo sapiens [Slade 2015]
- 1.8 s-1 for N-alpha-benzoyl-L-arginine ethyl ester (mutant F221A/F222A, pH 7.6, 37°C); Homo sapiens [Slade 2015]
- 1.8 s-1 for N-alpha-benzoyl-L-arginine ethyl ester (pH 7.6, 37°C, mutant enzyme D169A); Homo sapiens [Slade 2015]
- 1.8 s-1 for N-alpha-benzoyl-L-arginine ethyl ester (pH 7.6, 37°C, mutant enzyme F221A/F222A); Homo sapiens [Slade 2015]
- 1.8 s-1 for WSRYH (in 60 mM MOPS buffer, pH 7.5 and 10 mM CaCl2, at 37°C); Homo sapiens [Stensland 2009]
- 1.83 s-1 for Ac-Ser-Gly-Arg-Gly-Lys-Gly-Gly-Lys-Gly-Leu-Gly-Lys-Gly-Gly-Ala-Lys-Arg-His-Ala-Ala-Val (isozyme PAD1, at 37°C, 10 mM CaCl2, 50 mM NaCl, 100 mM Tris-HCl, pH 7.6, 2 mM dithiothreitol); Homo sapiens [Knuckley 2010a]
- 1.85 s-1 for N-alpha-benzoyl-L-arginine amide (isozyme PAD3, at 37°C, 10 mM CaCl2, 50 mM NaCl, 100 mM Tris-HCl, pH 7.6, 2 mM dithiothreitol); Homo sapiens [Knuckley 2010a]
- 1.9 s-1 for Nalpha-benzoyl L-arginine ethyl ester (37°C, pH 7.6, mutant R609Q); Homo sapiens [Slack 2011]
- 1.9 s-1 for Nalpha-benzoyl L-arginine ethyl ester (37°C, pH 7.6, mutant R639K); Homo sapiens [Slack 2011]
- 1.93 s-1 for acetyl-L-Arg methyl ester (pH 7.6, 55°C, peptidylarginine deiminase 3); Homo sapiens [Mechin 2005]
- 10.08 s-1 for Nalpha-benzoyl-L-arginine ethyl ester (mutant R8K, pH 7.4, 25°C); Homo sapiens [Liu 2011]
- 10.7 s-1 for benzoyl-Arg ethyl ester (recombinant enzyme); Mus musculus [Ohsugi 1995]
- 10.7 s-1 for Nalpha-benzoyl-L-arginine ethyl ester (mutant R8A/D547A, pH 7.4, 25°C); Homo sapiens [Liu 2011]
- 10.8 s-1 for benzoyl-arginine ethyl ester (native enzyme); Mus musculus [Ohsugi 1995]
- 10.9 s-1 for N-alpha-benzoyl-L-arginine ethyl ester (mutant L6I, pH 7.5, 25°C); Homo sapiens [Lee 2017]
- 10.9 s-1 for N-alpha-benzoyl-L-arginine ethyl ester (mutant V284I, pH 7.5, 25°C); Homo sapiens [Lee 2017]
- 11.2 s-1 for N-alpha-benzoyl-L-arginine ethyl ester (mutant L279I, pH 7.5, 25°C); Homo sapiens [Lee 2017]
- 11.28 s-1 for acetyl-L-Arg methyl ester (pH 7.6, 55°C, peptidylarginine deiminase 1); Homo sapiens [Mechin 2005]
- 11.3 s-1 for PPGFSPFR (pH 7.5, 37°C); Porphyromonas gingivalis [Bereta 2019]
- 11.31 s-1 for benzoyl-L-Arg ethyl ester (pH 7.6, 55°C, peptidylarginine deiminase 1); Homo sapiens [Mechin 2005]
- 11.6 s-1 for Nalpha-benzoyl-L-arginine ethyl ester (mutant D547A, pH 7.4, 25°C); Homo sapiens [Liu 2011]
- 11.7 s-1 for N-alpha-benzoyl-L-arginine ethyl ester (wild-type, pH 7.5, 25°C); Homo sapiens [Lee 2017]
- 12.1 s-1 for Nalpha-benzoyl-L-arginine ethyl ester (mutant E281A, pH 7.4, 25°C); Homo sapiens [Liu 2011]
- 12.2 s-1 for Nalpha-benzoyl-L-arginine ethyl ester (mutant D547N, pH 7.4, 25°C); Homo sapiens [Liu 2011]
- 12.2 s-1 for Nalpha-benzoyl-L-arginine ethyl ester (mutant R8A, pH 7.4, 25°C); Homo sapiens [Liu 2011]
- 12.2 s-1 for Nalpha-benzoyl-L-arginine ethyl ester (mutant R8Q , pH 7.4, 25°C); Homo sapiens [Liu 2011]
- 13.2 s-1 for Nalpha-benzoyl-L-arginine ethyl ester (mutant Y237A/E281A, pH 7.4, 25°C); Homo sapiens [Liu 2011]
- 13.3 s-1 for Nalpha-benzoyl-L-arginine ethyl ester (mutant R8H, pH 7.4, 25°C); Homo sapiens [Liu 2011]
- 13.4 s-1 for Nalpha-benzoyl-L-arginine ethyl ester (wild-type, pH 7.4, 25°C); Homo sapiens [Liu 2011]
- 13.5 s-1 for Nalpha-benzoyl-L-arginine ethyl ester (mutant D273A/R544A, pH 7.4, 25°C); Homo sapiens [Liu 2011]
- 13.68 s-1 for acetyl-L-Arg (pH 7.6, 55°C, peptidylarginine deiminase 1); Homo sapiens [Mechin 2005]
- 13.9 s-1 for Nalpha-benzoyl-L-arginine ethyl ester (mutant Y237A, pH 7.4, 25°C); Homo sapiens [Liu 2011]
- 14.43 s-1 for benzoyl-L-Arg (pH 7.6, 55°C, peptidylarginine deiminase 1); Homo sapiens [Mechin 2005]
- 15.24 s-1 for benzoyl-L-Arg ethyl ester (pH 7.6, 55°C, peptidylarginine deiminase 2); Homo sapiens [Mechin 2005]
- 2 s-1 for KDRNW (in 60 mM MOPS buffer, pH 7.5 and 10 mM CaCl2, at 37°C); Homo sapiens [Stensland 2009]
- 2 s-1 for MWRHV (in 60 mM MOPS buffer, pH 7.5 and 10 mM CaCl2, at 37°C); Homo sapiens [Stensland 2009]
- 2.1 s-1 for [histone H4]-L-Arg (37°C, pH 7.6, wild-type); Homo sapiens [Slack 2011]
- 2.1 s-1 for N-alpha-benzoyl-L-arginine amide (mutant PAD3 enzyme G374R, at 37°C, 10 mM CaCl2, 50 mM NaCl, 100 mM Tris-HCl, pH 7.6, 2 mM dithiothreitol); Homo sapiens [Knuckley 2010a]
- 2.29 s-1 for Ac-Ser-Gly-Arg-Gly-Lys-Gly-Gly-Lys-Gly-Leu-Gly-Lys-Gly-Gly-Ala-Lys-Arg-His (isozyme PAD4, at 37°C, 10 mM CaCl2, 50 mM NaCl, 100 mM Tris-HCl, pH 7.6, 2 mM dithiothreitol); Homo sapiens [Knuckley 2010a]
- 2.3 s-1 for Ac-Ser-Gly-Arg-Gly-Lys-Gly-Gly-Lys-Gly-Leu-Gly-Lys-Gly-Gly-Ala-Lys (isozyme PAD4, at 37°C, 10 mM CaCl2, 50 mM NaCl, 100 mM Tris-HCl, pH 7.6, 2 mM dithiothreitol); Homo sapiens [Knuckley 2010a]
- 2.3 s-1 for N-alpha-benzoyl-L-arginine ethyl ester (mutant R441A, pH 7.5, 25°C); Homo sapiens [Lee 2017]
- 2.3 s-1 for Nalpha-benzoyl L-arginine ethyl ester (37°C, pH 7.6, mutant R123Q); Homo sapiens [Slack 2011]
- 2.3 s-1 for Nalpha-benzoyl L-arginine ethyl ester (37°C, pH 7.6, mutant R374Q); Homo sapiens [Slack 2011]
- 2.3 s-1 for YWRDH (in 60 mM MOPS buffer, pH 7.5 and 10 mM CaCl2, at 37°C); Homo sapiens [Stensland 2009]
- 2.53 s-1 for Ac-Ser-Gly-Arg-Gly-Lys-Gly-Gly-Lys-Gly-Leu-Gly-Lys-Gly-Gly-Ala (isozyme PAD4, at 37°C, 10 mM CaCl2, 50 mM NaCl, 100 mM Tris-HCl, pH 7.6, 2 mM dithiothreitol); Homo sapiens [Knuckley 2010a]
- 2.6 s-1 for Nalpha-benzoyl L-arginine ethyl ester (37°C, pH 7.6, mutant R609K); Homo sapiens [Slack 2011]
- 2.65 s-1 for N-alpha-benzoyl-L-arginine ethyl ester (mutant D177A, pH 7.6, 37°C); Homo sapiens [Slade 2015]
- 2.65 s-1 for N-alpha-benzoyl-L-arginine ethyl ester (pH 7.6, 37°C, mutant enzyme D177A); Homo sapiens [Slade 2015]
- 2.65 s-1 for N-alpha-benzoyl-L-arginine ethyl ester (pH 7.6, 37°C, wild-type enzyme); Homo sapiens [Slade 2015]
- 2.65 s-1 for N-alpha-benzoyl-L-arginine ethyl ester (wild-type, pH 7.6, 37°C); Homo sapiens [Slade 2015]
- 2.7 s-1 for Nalpha-benzoyl L-arginine ethyl ester (37°C, pH 7.6, mutant A82V); Homo sapiens [Slack 2011]
- 2.76 s-1 for benzoyl-L-arginine amide (37°C); Homo sapiens [Kearney 2005]
- 2.76 s-1 for N-alpha-benzoyl-L-arginine amide (isozyme PAD4, at 37°C, 10 mM CaCl2, 50 mM NaCl, 100 mM Tris-HCl, pH 7.6, 2 mM dithiothreitol); Homo sapiens [Knuckley 2010a]
- 2.8 s-1 for N-alpha-benzoyl-L-arginine ethyl ester (mutant Y435A, pH 7.5, 25°C); Homo sapiens [Lee 2017]
- 2.8 s-1 for Nalpha-benzoyl L-arginine ethyl ester (37°C, pH 7.6, mutant S55G); Homo sapiens [Slack 2011]
- 2.8 s-1 for Nalpha-benzoyl L-arginine ethyl ester (37°C, pH 7.6, wild-type); Homo sapiens [Slack 2011]
- 2.83 s-1 for Ac-Ser-Gly-Arg-Gly-Lys-Gly-Gly-Lys-Gly-Leu-Gly-Lys-Gly (isozyme PAD4, at 37°C, 10 mM CaCl2, 50 mM NaCl, 100 mM Tris-HCl, pH 7.6, 2 mM dithiothreitol); Homo sapiens [Knuckley 2010a]
- 2.88 s-1 for IHAREIFDSR (pH 7.5, 37°C); Porphyromonas gingivalis [Bereta 2019]
- 2.9 s-1 for LDRGE (in 60 mM MOPS buffer, pH 7.5 and 10 mM CaCl2, at 37°C); Homo sapiens [Stensland 2009]
- 2.9 s-1 for N-alpha-benzoyl-L-arginine ethyl ester (mutant V284D, pH 7.5, 25°C); Homo sapiens [Lee 2017]
- 3 s-1 for Nalpha-benzoyl L-arginine ethyl ester (37°C, pH 7.6, mutant R374K); Homo sapiens [Slack 2011]
- 3-6 s-1 for benzoyl-L-arginine amide (37°C); Homo sapiens [Kearney 2005]
- 3.03 s-1 for PPGFSPFR (pH 7.5, 37°C); Porphyromonas gingivalis [Bereta 2019]
- 3.1 s-1 for Nalpha-benzoyl L-arginine ethyl ester (37°C, pH 7.6, mutant R419K); Homo sapiens [Slack 2011]
- 3.15 s-1 for benzoyl-L-Arg (pH 7.6, 55°C, peptidylarginine deiminase 2); Homo sapiens [Mechin 2005]
- 3.2 s-1 for Nalpha-benzoyl-L-arginine ethyl ester (at pH 7.6 and 37°C); Homo sapiens [Dreyton 2014]
- 3.3 s-1 for Nalpha-benzoyl-L-arginine ethyl ester (mutant R8E/D547E, pH 7.4, 25°C); Homo sapiens [Liu 2011]
- 3.3 s-1 for WTRGE (in 60 mM MOPS buffer, pH 7.5 and 10 mM CaCl2, at 37°C); Homo sapiens [Stensland 2009]
- 3.35 s-1 for benzoyl-L-arginine (37°C); Homo sapiens [Kearney 2005]
- 3.39 s-1 for Ac-Ser-Gly-Arg-Gly-Lys-Gly-Gly-Lys-Gly-Leu-Gly-Lys-Gly-Gly-Ala-Lys-Arg-His-Arg-Lys-Val (isozyme PAD4, at 37°C, 10 mM CaCl2, 50 mM NaCl, 100 mM Tris-HCl, pH 7.6, 2 mM dithiothreitol); Homo sapiens [Knuckley 2010a]
- 3.5 s-1 for N-alpha-benzoyl-L-arginine ethyl ester (mutant D465A, pH 7.5, 25°C); Homo sapiens [Lee 2017]
- 3.57 s-1 for N-alpha-benzoyl-L-arginine amide (isozyme PAD1, at 37°C, 10 mM CaCl2, 50 mM NaCl, 100 mM Tris-HCl, pH 7.6, 2 mM dithiothreitol); Homo sapiens [Knuckley 2010a]
- 3.6 s-1 for N-alpha-benzoyl-L-arginine ethyl ester (mutant L279D, pH 7.5, 25°C); Homo sapiens [Lee 2017]
- 3.6 s-1 for Nalpha-benzoyl L-arginine ethyl ester (37°C, pH 7.6, mutant R156Q); Homo sapiens [Slack 2011]
- 3.7 s-1 for N-alpha-benzoyl-L-arginine ethyl ester (mutant R374Q, pH 7.5, 25°C); Homo sapiens [Lee 2017]
- 3.7 s-1 for Nalpha-benzoyl L-arginine ethyl ester (37°C, pH 7.6, mutant R123K); Homo sapiens [Slack 2011]
- 3.8 s-1 for Nalpha-benzoyl L-arginine ethyl ester (37°C, pH 7.6, mutant R205K); Homo sapiens [Slack 2011]
- 3.85 s-1 for N-alpha-benzoyl-L-arginine methyl ester (isozyme PAD1, at 37°C, 10 mM CaCl2, 50 mM NaCl, 100 mM Tris-HCl, pH 7.6, 2 mM dithiothreitol); Homo sapiens [Knuckley 2010a]
- 4 s-1 for Nalpha-benzoyl-L-arginine ethyl ester (mutant Y435N, pH 7.4, 25°C); Homo sapiens [Liu 2011]
- 4.11 s-1 for acetyl-L-Arg methyl ester (native enzyme); Mus musculus [Ohsugi 1995]
- 4.41 s-1 for acetyl-L-Arg methyl ester (recombinant enzyme); Mus musculus [Ohsugi 1995]
- 4.5 s-1 for N-alpha-benzoyl-L-arginine ethyl ester (mutant L6D, pH 7.5, 25°C); Homo sapiens [Lee 2017]
- 4.92 s-1 for Ac-Ser-Gly-Arg-Gly-Lys-Gly-Gly-Lys-Gly-Leu-Gly-Lys-Gly-Gly-Ala-Lys-Arg-His (isozyme PAD3, at 37°C, 10 mM CaCl2, 50 mM NaCl, 100 mM Tris-HCl, pH 7.6, 2 mM dithiothreitol); Homo sapiens [Knuckley 2010a]
- 5 s-1 for N-alpha-benzoyl-L-arginine ethyl ester (mutant R639A, pH 7.5, 25°C); Homo sapiens [Lee 2017]
- 5.3 s-1 for Nalpha-benzoyl-L-arginine ethyl ester (mutant R8L, pH 7.4, 25°C); Homo sapiens [Liu 2011]
- 5.31 s-1 for benzoyl-L-Arg-NH2 (recombinant enzyme); Mus musculus [Ohsugi 1995]
- 5.5 s-1 for N-alpha-benzoyl-L-arginine ethyl ester (mutant L279A, pH 7.5, 25°C); Homo sapiens [Lee 2017]

References:
[Lamensa 1993] Lamensa, K.W.E.; Moscarello, M.A. Deimination of human myelin basic protein by a peptidylarginine deiminase from bovine brain (1993), J. Neurochem., 61, 987-996.
[Ohsugi 1995] Ohsugi, I.; Takahara, H.; Shiraiwa, M.; Sugawara, K. Expression of mouse uterine peptidylarginine deiminase in Escherichia coli: construction of expression plasmid and properties of the recombinant enzyme (1995), Arch. Biochem. Biophys., 317, 62-68.
[McGraw 1999] McGraw, W.T.; Potempa, J.; Farley, D.; Travis, J. Purification, characterization, and sequence analysis of a potential virulence factor from Porphyromonas gingivalis. Peptidylarginine deiminase (1999), Infect. Immun., 67, 3248-3256.
[Nakayama-Hamada 2005] Nakayama-Hamada, M.; Suzuki, A.; Kubota, K.; Takazawa, T.; Ohsaka, M.; Kawaida, R.; Ono, M.; Kasuya, A.; Furukawa, H.; Yamada, R.; Yamamoto, K. Comparison of enzymatic properties between hPADI2 and hPADI4 (2005), Biochem. Biophys. Res. Commun., 327, 192-200.
[Kearney 2005] Kearney, P.L.; Bhatia, M.; Jones, N.G.; Yuan, L.; Glascock, M.C.; Catchings, K.L.; Yamada, M.; Thompson, P.R. Kinetic characterization of protein arginine deiminase 4: a transcriptional corepressor implicated in the onset and progression of rheumatoid arthritis (2005), Biochemistry, 44, 10570-10582.
[Mechin 2005] Mechin, M.C.; Enji, M.; Nachat, R.; Chavanas, S.; Charveron, M.; Ishida-Yamamoto, A.; Serre, G.; Takahara, H.; Simon, M. The peptidylarginine deiminases expressed in human epidermis differ in their substrate specificities and subcellular locations (2005), Cell. Mol. Life Sci., 62, 1984-1995.
[Stensland 2009] Stensland, M.E.; Pollmann, S.; Molberg, ?.; Sollid, L.M.; Fleckenstein, B. Primary sequence, together with other factors, influence peptide deimination by peptidylarginine deiminase-4 (2009), Biol. Chem., 390, 99-107.
[Knuckley 2010a] Knuckley, B.; Causey, C.P.; Jones, J.E.; Bhatia, M.; Dreyton, C.J.; Osborne, T.C.; Takahara, H.; Thompson, P.R. Substrate specificity and kinetic studies of PADs 1, 3, and 4 identify potent and selective inhibitors of protein arginine deiminase 3 (2010), Biochemistry, 49, 4852-4863.
[Slack 2011] Slack, J.L.; Jones, L.E.; Bhatia, M.M.; Thompson, P.R. Autodeimination of protein arginine deiminase 4 alters protein-protein interactions but not activity (2011), Biochemistry, 50, 3997-4010.
[Mohlake 2010] Mohlake, P.; Whiteley, C.G. Arginine metabolising enzymes as therapeutic tools for Alzheimers disease: peptidyl arginine deiminase catalyses fibrillogenesis of beta-amyloid peptides (2010), Mol. Neurobiol., 41, 149-158.
[Liu 2011] Liu, Y.L.; Chiang, Y.H.; Liu, G.Y.; Hung, H.C. Functional role of dimerization of human peptidylarginine deiminase 4 (PAD4) (2011), PLoS ONE, 6, e21314.
[Dreyton 2014] Dreyton, C.J.; Knuckley, B.; Jones, J.E.; Lewallen, D.M.; Thompson, P.R. Mechanistic studies of protein arginine deiminase 2: evidence for a substrate-assisted mechanism (2014), Biochemistry, 53, 4426-4433.
[Bozdag 2013] Bozdag, M.; Dreker, T.; Henry, C.; Tosco, P.; Vallaro, M.; Fruttero, R.; Scozzafava, A.; Carta, F.; Supuran, C.T. Novel small molecule protein arginine deiminase 4 (PAD4) inhibitors (2013), Bioorg. Med. Chem. Lett., 23, 715-719.
[Slade 2015] Slade, D.J.; Fang, P.; Dreyton, C.J.; Zhang, Y.; Fuhrmann, J.; Rempel, D.; Bax, B.D.; Coonrod, S.A.; Lewis, H.D.; Guo, M.; Gross, M.L.; Thompson, P.R. Protein arginine deiminase 2 binds calcium in an ordered fashion implications for inhibitor design (2015), ACS Chem. Biol., 10, 1043-1053 .
[Bereta 2019] Bereta, G.; Goulas, T.; Madej, M.; Bielecka, E.; Sola, M.; Potempa, J.; Xavier Gomis-Rueth, F. Structure, function, and inhibition of a genomic/clinical variant of Porphyromonas gingivalis peptidylarginine deiminase (2019), Protein Sci., 28, 478-486 .
[Lee 2017] Lee, C.; Lin, C.; Liu, Y.; Liu, G.; Liu, J.; Hung, H. Molecular interplay between the dimer interface and the substrate-binding site of human peptidylarginine deiminase 4 (2017), Sci. Rep., 7, 42662 .